Organism: Homo sapiens

Regulation collected from pathway and interaction resources:
- CTCF (Transcriptional repressor CTCF) represses transcription of [this gene product] [ENCODE-proximal, ORegAnno, PAZAR, DoRothEA confidence A; PMID 22951020]
- Binding partners, no direction known: CD2BP2 [HuRI, IntAct; PMID 32296183]; RUVBL1 [HINT, HuRI, IntAct; PMID 28515276, 33961781, 32296183]

Intercellular roles and location: intracellular

Target: ZNHIT2
Identifier: Q9UHR6
Protein name: Zinc finger HIT domain-containing protein 2